# (Glc)1 (L2,6dxylHex3Me)1
KEGG glycan G09662

[Properties]
Mass: 324.3
Composition: (Glc)1 (L2,6dxylHex3Me)1

[Cross-references]
CCSD
GlyTouCan: G51106DZ
JCGGDB: JCGG-STR014867
